2-Methylbutanal (cpd01499) in ModelSEED biochemistry

formula C5H10O, charge 0, mass 86.0; SMILES CCC(C)C=O; InChIKey BYGQBDHUGHBGMD-UHFFFAOYSA-N

Synonyms: 2-Methylbutyraldehyde; 2-methylbutyraldehyde

KEGG C02223; MetaCyc METHYLBUT-CPD; ChEBI 16182; BiGG 2mbald

Formed in:
- H+ + 3MOP => CO2 + 2-Methylbutanal (rxn02748, EC 4.1.1.72)
- 2-Methylbutanal [inside] <=> 2-Methylbutanal [outside] (rxn13189)
- NAD + 2-methyl-n-butanol <=> NADH + H+ + 2-Methylbutanal (rxn24383, EC 1.1.1.1)
Consumed in:
- NADH + H+ + 2-Methylbutanal <=> NAD + 2-methyl-1-butanol (rxn13222)
- NADPH + H+ + 2-Methylbutanal <=> NADP + 2-methyl-1-butanol (rxn13223)